MNXR180080: RXN-9674

Reaction: beta-D-glucose + 2-hydroxy-2-methylbutyronitrile = Lotaustralin + H2O
Not balanced or not checked.
Compounds:
- beta-D-glucose (MNXM1364060; chebi:15903), C6H12O6, charge 0, SMILES OC[C@H]1O[C@@H](O)[C@H](O)[C@@H](O)[C@@H]1O
- 2-hydroxy-2-methylbutyronitrile (MNXM480250; seedM:cpd28728)
- Lotaustralin (MNXM727347; chebi:6542), C11H19NO6, charge 0, SMILES CC[C@](C)(C#N)O[C@@H]1O[C@H](CO)[C@@H](O)[C@H](O)[C@H]1O
- H2O (WATER; mnx:WATER), H2O, charge 0, SMILES [H]O[H]
EC numbers: 3.2.1.21 (beta-glucosidase)

The same reaction in each source database:
- ModelSEED rxn32005 (RXN-9674; rxn1402_m): H2O + Lotaustralin = beta-D-Glucose + 2-hydroxy-2-methylbutyronitrile
- ModelSEED rxn32008 (RXN-9674; rxn1402_p): H2O + Lotaustralin = beta-D-Glucose + 2-hydroxy-2-methylbutyronitrile
- ModelSEED rxn32010 (RXN-9674; rxn1402_c): H2O + Lotaustralin = beta-D-Glucose + 2-hydroxy-2-methylbutyronitrile
